Organism: Bacillus velezensis (strain DSM 23117 / BGSC 10A6 / LMG 26770 / FZB42) (Bacillus amyloliquefaciens subsp. plantarum)

Member: Glycerol-3-phosphate dehydrogenase [NAD(P)+], gene gpsA (RBAM_020990), UniProt A7Z635, EC 1.1.1.94
  dihydroxyacetone phosphate + NADH + H(+) => sn-glycerol 3-phosphate + NAD(+) [RHEA:11092]
  dihydroxyacetone phosphate + NADPH + H(+) => sn-glycerol 3-phosphate + NADP(+) [RHEA:11096]
  Location: Cytoplasm
  Function: Catalyzes the reduction of the glycolytic intermediate dihydroxyacetone phosphate (DHAP) to sn-glycerol 3-phosphate (G3P), the key precursor for phospholipid synthesis.
  Evidence for the pathway: by sequence model
Member: Heptaprenylglyceryl phosphate synthase, gene pcrB (RBAM_007000), UniProt A7Z259, EC 2.5.1.n9
  sn-glycerol 1-phosphate + all-trans-heptaprenyl diphosphate = 3-heptaprenyl-sn-glycero-1-phosphate + diphosphate [RHEA:33495]
  Cofactors: Mg(2+)
  Evidence for the pathway: by sequence model

Pathway: glycerophospholipid metabolism (membrane lipid metabolism) in Bacillus velezensis (strain DSM 23117 / BGSC 10A6 / LMG 26770 / FZB42) (Bacillus amyloliquefaciens subsp. plantarum).
